Pathway: coenzyme A biosynthesis
Organism: Burkholderia pseudomallei (strain 668)

Class: Cofactor biosynthesis

Sub-pathway: CoA from (R)-pantothenate
Step 1 of 5: Type III pantothenate kinase, gene coaX (BURPS668_0427), UniProt A3N559, EC 2.7.1.33
  (R)-pantothenate + ATP = (R)-4'-phosphopantothenate + ADP + H(+) [RHEA:16373]
  Cofactors: NH4(+), K(+)
  Location: Cytoplasm
  Function: Catalyzes the phosphorylation of pantothenate (Pan), the first step in CoA biosynthesis.
  Evidence for the pathway: by sequence model
Step 4 of 5: Phosphopantetheine adenylyltransferase, gene coaD (BURPS668_0564), UniProt A3N5J6, EC 2.7.7.3
  (R)-4'-phosphopantetheine + ATP + H(+) = 3'-dephospho-CoA + diphosphate [RHEA:19801]
  Cofactors: Mg(2+)
  Location: Cytoplasm
  Evidence for the pathway: by sequence model
